MNXR155325: Core oligosaccharide lipid A transport via ABC system periplasm min

Reaction: Core-oligosaccharide-lipid-A min [side 1] + H(+) [side 2] + ADP [side 2] + phosphate [side 2] = Core-oligosaccharide-lipid-A min [side 2] + ATP [side 2] + H2O [side 2]
Mass and charge balanced. Transport between compartments.
Compounds:
- Core-oligosaccharide-lipid-A min (MNXM1092728; biggM:colipamin)
- H(+) (MNXM1; mnx:PROTON), H, charge 1, SMILES [H+]
- ADP (MNXM40333; chebi:456216), C10H12N5O10P2, charge -3, SMILES NC1=NC=NC2=C1N=CN2[C@@H]1O[C@H](COP(=O)([O-])OP(=O)([O-])[O-])[C@@H](O)[C@H]1O
- phosphate (MNXM9; chebi:43474), HO4P, charge -2, SMILES [H]OP(=O)([O-])[O-]
- ATP (MNXM3; chebi:30616), C10H12N5O13P3, charge -4, SMILES NC1=NC=NC2=C1N=CN2[C@@H]1O[C@H](COP(=O)([O-])OP(=O)([O-])OP(=O)([O-])[O-])[C@@H](O)[C@H]1O
- H2O (WATER; mnx:WATER), H2O, charge 0, SMILES [H]O[H]

The same reaction in each source database:
- BiGG COLIPAabcppmin (Core oligosaccharide lipid A transport via ABC system periplasm min): ADP C10H12N5O10P2 [cytosol] + H+ [cytosol] + Phosphate [cytosol] + Core-oligosaccharide-lipid-A min [periplasm] = ATP C10H12N5O13P3 [cytosol] + H2O H2O [cytosol] + Core-oligosaccharide-lipid-A min [cytosol]
